Pathway figure: The Hippo pathway signalling cascade and its stimuli
Paper: Hippo-Yap/Taz signalling in zebrafish regeneration. Susanna E. Riley, et al. NPJ Regen Med. 2022;7:9. PMC8795407, F1
Text mining of the figure suggests these Homo sapiens genes: SAV1, MOB1B, MOB1A, MST1, LATS1, LATS2, NF2, STK25, TEAD1, TEAD2, TEAD4, TEAD3, VGLL4, BMP4, CAV1

Caption: The Hippo pathway is regulated by the integration of a range of upstream stimuli. This includes mechanotransductive elements (such as caveolae and Piezo signalling), metabolism, extracellular matrix and integrin signalling, transduction of extracellular stimuli via mitogenic growth factor signalling and GPCRs, cell polarity and cell–cell contacts. Activation of the Hippo pathway triggers a phosphorylation cascade that leads to the phosphorylation of the Hippo pathway effectors YAP/TAZ. Phosphorylation of YAP/TAZ redistributes YAP/TAZ to the cytoplasm, blocking TEAD-mediated gene expression. Hippo pathway inactivation prevents YAP/TAZ phosphorylation, allowing their nuclear translocation and hence TEAD-mediated gene expression. Note that MST1/2 (mammalian STE20-like kinase1/2) are encoded by STK4/3, and TAZ by WWTR1. Figure 1 is created in BioRender.com.
